GDP-L-fucose + IV2Fuc-Lc4Cer <=> GDP + IV2Fuc,III4Fuc-Lc4Cer
KEGG reaction R06163

## Equation
GDP-L-fucose + IV2Fuc-Lc4Cer <=> GDP + IV2Fuc,III4Fuc-Lc4Cer

## Pathways
- Glycosphingolipid biosynthesis - lacto and neolacto series (map00601)
- Metabolic pathways (map01100)

## Enzymes
- 3-galactosyl-N-acetylglucosaminide 4-alpha-L-fucosyltransferase (EC 2.4.1.65)

## Orthologs
- galactoside 3(4)-fucosyltransferase 3 (FUT3, K00716): human FUT3

## Comment
- FUT3
